Organism: Homo sapiens
Location: Cell membrane; Cytoplasm; perinuclear region; Peripheral membrane protein; Peripheral membrane protein; Golgi apparatus; Golgi stack membrane; Cell junction; synapse; postsynaptic cell membrane; postsynaptic density
General function: Involved in calcium ion binding
Specific function: Neuronal calcium sensor, regulator of G protein-coupled receptor phosphorylation in a calcium dependent manner. Directly regulates GRK1 (RHOK), but not GRK2 to GRK5. Can substitute for calmodulin. Stimulates PI4KB kinase activity. Involved in long-term synaptic plasticity through its interaction with PICK1. May also play a role in neuron differentiation through inhibition of the activity of N- type voltage-gated calcium channel
Domains: efhand (PF00036)

## Associated metabolites
Calcium

## Gene Ontology
Function: cation binding; calcium ion binding; ion binding; metal ion binding; binding

## References
PMID 15489334, PMID 15164053, PMID 17555535, PMID 11606724, PMID 12783849, PMID 11092894

Protein: Neuronal calcium sensor 1 (gene NCS1, UniProt P62166, HMDBP07837, locus 9q34); also called Frequenin homolog, Frequenin-like protein, Frequenin-like ubiquitous protein, NCS-1